Curated chemical-gene interactions, Comparative Toxicogenomics Database
Organism: Cyprinus carpio

The compound results in decreased activity of protein:
- CAT (PMID 22052654)

Interactions in context:
- Propolis inhibits the reaction [the compound results in decreased activity of CAT protein] (PMID 22052654)

Compound: Chromium (MeSH D002857)
